MNXR169311: reaction in the MetaNetX namespace

Reaction: CMP (MNXM1103302) + a ganglioside GQ1b (MNXM163290) + H(+) (MNXM1) = CMP-N-acetyl-beta-neuraminate (MNXM1103953) + a ganglioside GT1b (MNXM152097)
Mass and charge balanced.
Compounds:
- CMP (MNXM1103302; chebi:60377), C9H12N3O8P, charge -2, SMILES NC1=NC(=O)N([C@@H]2O[C@H](COP(=O)([O-])[O-])[C@@H](O)[C@H]2O)C=C1
- a ganglioside GQ1b (MNXM163290; chebi:90862), C74H114N6O55*2, charge -4, SMILES [*]C(=O)N[C@@H](CO[C@@H]1O[C@H](CO)[C@@H](O[C@@H]2O[C@H](CO)[C@H](O[C@@H]3O[C@H](CO)[C@H](O)[C@H](O[C@@H]4O[C@H](CO)[C@H](O)[C@H](O[C@]5(C(=O)[O-])C[C@H](O)[C@@H](NC(C)=O)[C@H]([C@H](O)[C@@H](CO)O[C@]6(C(=O)[O-])C[C@H](O)[C@@H](NC(C)=O)[C@H]([C@H](O)[C@H](O)CO)O6)O5)[C@H]4O)[C@H]3NC(C)=O)[C@H](O[C@]3(C(=O)[O-])C[C@H](O)[C@@H](NC(C)=O)[C@H]([C@H](O)[C@@H](CO)O[C@]4(C(=O)[O-])C[C@H](O)[C@@H](NC(C)=O)[C@H]([C@H](O)[C@H](O)CO)O4)O3)[C@H]2O)[C@H](O)[C@H]1O)[C@@H]([*])O
- H(+) (MNXM1; mnx:PROTON), H, charge 1, SMILES [H+]
- CMP-N-acetyl-beta-neuraminate (MNXM1103953; chebi:57812), C20H29N4O16P, charge -2, SMILES CC(=O)N[C@H]1[C@H]([C@H](O)[C@H](O)CO)O[C@](OP(=O)([O-])OC[C@H]2O[C@@H](N3C=CC(N)=NC3=O)[C@H](O)[C@@H]2O)(C(=O)[O-])C[C@@H]1O
- a ganglioside GT1b (MNXM152097; chebi:82940), C63H98N5O47*2, charge -3, SMILES [*]C(=O)N[C@@H](CO[C@@H]1O[C@H](CO)[C@@H](O[C@@H]2O[C@H](CO)[C@H](O[C@@H]3O[C@H](CO)[C@H](O)[C@H](O[C@@H]4O[C@H](CO)[C@H](O)[C@H](O[C@]5(C(=O)[O-])C[C@H](O)[C@@H](NC(C)=O)[C@H]([C@H](O)[C@H](O)CO)O5)[C@H]4O)[C@H]3NC(C)=O)[C@H](O[C@]3(C(=O)[O-])C[C@H](O)[C@@H](NC(C)=O)[C@H]([C@H](O)[C@@H](CO)O[C@]4(C(=O)[O-])C[C@H](O)[C@@H](NC(C)=O)[C@H]([C@H](O)[C@H](O)CO)O4)O3)[C@H]2O)[C@H](O)[C@H]1O)[C@@H]([*])O

The same reaction in each source database:
- Rhea 48932: a ganglioside GT1b + CMP-N-acetyl-beta-neuraminate = a ganglioside GQ1b + CMP + H(+)
